TNN
Organism: Homo sapiens
Protein name: Tenascin-N

Receptors in cell-cell communication lists:
SDC1 (Syndecan-1): listed by CellChatDB (via LIANA), CellChatDB v2, LIANA consensus, NicheNet v2, OmniPath ligrecextra; TENASCIN signalling; ecm-receptor; KEGG: hsa04512; stimulation
ITGA2B+ITGB3: listed by CellChatDB (via LIANA), CellChatDB v2, LIANA consensus, OmniPath ligrecextra; TENASCIN signalling; ecm-receptor; KEGG: hsa04512
ITGA8+ITGB1: listed by CellChatDB (via LIANA), CellChatDB v2, LIANA consensus, OmniPath ligrecextra; TENASCIN signalling; ecm-receptor; KEGG: hsa04512
ITGA9+ITGB1: listed by CellChatDB (via LIANA), CellChatDB v2, LIANA consensus, OmniPath ligrecextra; TENASCIN signalling; ecm-receptor; KEGG: hsa04512
ITGAV+ITGB3: listed by CellChatDB (via LIANA), CellChatDB v2, LIANA consensus, OmniPath ligrecextra; TENASCIN signalling; ecm-receptor; KEGG: hsa04512
ITGAV+ITGB6: listed by CellChatDB (via LIANA), CellChatDB v2, LIANA consensus, OmniPath ligrecextra; TENASCIN signalling; ecm-receptor; KEGG: hsa04512
SDC4 (Syndecan-4): listed by CellChatDB (via LIANA), CellChatDB v2, NicheNet v2, OmniPath ligrecextra; TENASCIN signalling; ecm-receptor; KEGG: hsa04512; stimulation
ITGA2B (Integrin alpha-IIb): listed by NicheNet v2
ITGA8 (Integrin alpha-8): listed by NicheNet v2
ITGA9 (Integrin alpha-9): listed by NicheNet v2
ITGAV (Integrin alpha-V): listed by NicheNet v2
ITGB1 (Integrin beta-1): listed by NicheNet v2
ITGB3 (Integrin beta-3): listed by NicheNet v2
ITGB6 (Integrin beta-6): listed by NicheNet v2